6-Methoxyaromadendrin 3-O-acetate
KEGG compound C09764

Properties:
  Formula: C18H16O8
  Exact mass: 360.0845
  Mol weight: 360.31

Classification:
  Lipids > PK  Polyketides > PK12 Flavonoids > PK1214 Flavanones
  Phytochemical compounds > Flavonoids > Flavonoids > Dihyroflavonols

Cross-references:
  CAS: 130926-71-5
  PubChem: 11952
  ChEBI: 2210
  KNApSAcK: C00000979
  J-GLOBAL: J346.394J
